Reaction catalysed:
- (E)-cinnamoyl-CoA + (R)-3-phenyllactate = (R)-3-phenyllactoyl-CoA + (E)-cinnamate
- (2R)-2-hydroxy-3-(4-hydroxyphenyl)propanoate + (E)-4-coumaroyl-CoA = (R)-3-(4-hydroxyphenyl)lactoyl-CoA + (E)-4-coumarate
- (R)-3-(indol-3-yl)lactate + (E)-3-(indol-3-yl)acryloyl-CoA = (R)-3-(indol-3-yl)lactoyl-CoA + (E)-3-(indol-3-yl)acrylate
Rhea reactions: (E)-cinnamoyl-CoA + (R)-3-phenyllactate = (R)-3-phenyllactoyl-CoA + (E)-cinnamate (RHEA:15601); (2R)-2-hydroxy-3-(4-hydroxyphenyl)propanoate + (E)-4-coumaroyl-CoA = (R)-3-(4-hydroxyphenyl)lactoyl-CoA + (E)-4-coumarate (RHEA:59248); (R)-3-(indol-3-yl)lactate + (E)-3-(indol-3-yl)acryloyl-CoA = (R)-3-(indol-3-yl)lactoyl-CoA + (E)-3-(indol-3-yl)acrylate (RHEA:59252)
Pathways recorded on its proteins:
- Amino-acid degradation; L-phenylalanine degradation (1)

Swiss-Prot proteins (1 in 1 organisms):
- Clostridium sporogenes: fldA (Q93AM1)

This is EC 2.8.3.17, 3-(aryl)acryloyl-CoA:(R)-3-(aryl)lactate CoA-transferase.
Other names: FldA
Class: Transferases (EC 2.-.-.-) > Transferring sulfur-containing groups (EC 2.8.-.-) > CoA-transferases (EC 2.8.3.-)
Comments:
- The enzyme, found in some amino acid-fermenting anaerobic bacteria, participates in the fermentation pathways of L-phenylalanine, L-tyrosine, and L-tryptophan.
- It forms a complex with (R)-3-(aryl)lactoyl-CoA dehydratase.
